Burkitt's lymphoma
Homo sapiens, PhosphoSitePlus disease-associated sites

Proteins with other changes (1):
- MYC (MYC proto-oncogene, bHLH transcription factor): T58-p mutation of site; PMID 10866684, 10706881, 10713166
